Pathway: pyruvate fermentation to lactate
Organism: Gobionotothen gibberifrons (Humped rockcod) (Notothenia gibberifrons)

Class: Fermentation

Sub-pathway: (S)-lactate from pyruvate
Step 1 of 1: L-lactate dehydrogenase A chain, gene ldha, UniProt O93540, EC 1.1.1.27
  (S)-lactate + NAD(+) <=> pyruvate + NADH + H(+) [RHEA:23444]
  Location: Cytoplasm
  Function: Interconverts simultaneously and stereospecifically pyruvate and lactate with concomitant interconversion of NADH and NAD(+).
  Evidence for the pathway: by similarity
